PTPRB
Type: protein
Organism: Homo sapiens
Identifier: P23467
Protein name: Receptor-type tyrosine-protein phosphatase beta

Targets:
- PTPRB up-regulates the activity of CDH5 by dephosphorylation. PMID 19015309
- PTPRB up-regulates ERK1/2 (protein family) by dephosphorylation. PMID 12840032
- PTPRB up-regulates Gbeta (protein family) by dephosphorylation. PMID 12840032
- PTPRB up-regulates MAPK3 by dephosphorylation. PMID 12840032
- PTPRB down-regulates ALK by dephosphorylation. PMID 17681947
- PTPRB down-regulates GHR by dephosphorylation. PMID 12907755
- PTPRB down-regulates INSR by dephosphorylation at Tyr1190, Tyr999, Tyr1189, Tyr1185. PMID 10734133
- PTPRB down-regulates the activity of KDR by dephosphorylation at Tyr1175. PMID 19136612
- PTPRB down-regulates MAPK1 by dephosphorylation. PMID 21454675
- PTPRB down-regulates MET by dephosphorylation at Tyr1356. PMID 21454675, PMID 16101282
- PTPRB down-regulates the activity of MET by dephosphorylation at Tyr1356. PMID 21454675
- PTPRB down-regulates the activity of NOS3 by dephosphorylation at Tyr81. PMID 32653904
- PTPRB down-regulates the activity of SRC by dephosphorylation. PMID 27314562
- PTPRB down-regulates the activity of TEK by dephosphorylation. PMID 34417472